hsa-miR-3667-5p
Homo sapiens, miRTarBase

Content: experimentally tested microRNA to target interactions; genes are those of the organism named

Weak evidence from HITS-CLIP, PMID 19536157 (4):
FBXO31, NFATC4, MSMO1, UBXN2A

Weak evidence from HITS-CLIP, PMID 23313552 (1):
MCTS1

Weak evidence from HITS-CLIP, PMID 23824327 (9):
CD209, CHAF1B, ETV6, KLHDC8A, MYOCD, PURA, SLC11A2, SP4, UBA6

Weak evidence from HITS-CLIP, PMID 27418678 (2):
- STK4 (serine/threonine kinase 4)
- OTULIN (OTU deubiquitinase with linear linkage specificity)

Weak evidence from PAR-CLIP, HITS-CLIP, PMID 21572407 (1):
- IRGQ (immunity related GTPase Q)

Weak evidence from PAR-CLIP, PMID 20371350 (2):
ZSWIM1, CLDN12

Weak evidence from PAR-CLIP, PMID 21572407 (9):
- FABP2 (fatty acid binding protein 2)
- CRTC1 (CREB regulated transcription coactivator 1)
- RPL32 (ribosomal protein L32)
- ORC1 (origin recognition complex subunit 1)
- C18orf32 (chromosome 18 open reading frame 32)
- SLC25A43 (solute carrier family 25 member 43)
- ARHGAP18 (Rho GTPase activating protein 18)
- SPTLC2 (serine palmitoyltransferase long chain base subunit 2)
- DAPK2 (death associated protein kinase 2)

Weak evidence from PAR-CLIP, PMID 22012620 (6):
SMURF2 PDF ASAP3 WDR13 LMNB1 GIGYF2

Weak evidence from PAR-CLIP, PMID 22291592 (1):
UQCR10

Weak evidence from PAR-CLIP, PMID 23446348 (3):
CNOT6, CRKL, SMARCA5

Weak evidence from PAR-CLIP, PMID 23592263 (6):
- GRINA (glutamate ionotropic receptor NMDA type subunit associated protein 1)
- TCIM (transcriptional and immune response regulator)
- FOXK2 (forkhead box K2)
- ZNF844 (zinc finger protein 844)
- TRPS1 (transcriptional repressor GATA binding 1)
- APOBEC3F (apolipoprotein B mRNA editing enzyme catalytic subunit 3F)

Weak evidence from PAR-CLIP, PMID 26701625 (2):
- ADGRL1 (adhesion G protein-coupled receptor L1)
- SETD2 (SET domain containing 2, histone lysine methyltransferase)

Weak evidence from PAR-CLIP, PMID 27292025 (7):
ANKMY1, CCL16, LPIN3, RILPL1, SKA3, WASHC2C, ZNF107
